4-amino-4-deoxy-beta-L-arabinose-lipid A biosynthesis in Escherichia coli (strain UTI89 / UPEC)

Class: Lipopolysaccharide metabolism

Member: Undecaprenyl phosphate-alpha-4-amino-4-deoxy-L-arabinose arabinosyl transferase, gene arnT (UTI89_C2539), UniProt Q1R9F8, EC 2.4.2.43
  4-amino-4-deoxy-alpha-L-arabinopyranosyl di-trans,octa-cis-undecaprenyl phosphate + lipid IVA = lipid IIA + di-trans,octa-cis-undecaprenyl phosphate.
  Location: Cell inner membrane; Multi-pass membrane protein
  Function: Catalyzes the transfer of the L-Ara4N moiety of the glycolipid undecaprenyl phosphate-alpha-L-Ara4N to lipid A. The modified arabinose is attached to lipid A and is required for resistance to polymyxin and cationic antimicrobial peptides.
  Evidence for the pathway: by sequence model
